A drug

Properties:
Formula: C6442H9910N1702O2052S48
Exact mass: 145481.0022
Mol weight: 145570.99
Type: Peptide Monoclonal antibody
Sequence: (Heavy chain) QVQLVQSGAE VKKPGSSVKV SCKASGYSFS DYYMHWVRQA PGQGLEWMGQ INPTTGGASY NQKFKGKATI TVDKSTSTAY MELSSLRSED TAVYYCARYY YGRHFDVWGQ GTTVTVSSAS TKGPSVFPLA PCSRSTSEST AALGCLVKDY FPEPVTVSWN SGALTSGVHT FPAVLQSSGL YSLSSVVTVP SSSLGTKTYT CNVDHKPSNT KVDKRVESKY GPPCPPCPAP EFLGGPSVFL FPPKPKDTLM ISRTPEVTCV VVDVSQEDPE VQFNWYVDGV EVHNAKTKPR EEQFNSTYRV VSVLTVLHQD WLNGKEYKCK VSNKGLPSSI EKTISKAKGQ PREPQVYTLP PSQEEMTKNQ VSLTCLVKGF YPSDIAVEWE SNGQPENNYK TTPPVLDSDG SFFLYSRLTV DKSRWQEGNV FSCSVMHEAL HNHYTQKSLS LSLGK (Light chain) DIVMTQSPDS LAVSLGERAT INCKASQSVD YDGDSYMNWY QQKPGQPPKL LIYAASNLES GVPDRFSGSG SGTDFTLTIS SLQAEDVAVY YCQQSNEDPY TFGQGTKLEI KRTVAAPSVF IFPPSDEQLK SGTASVVCLL NNFYPREAKV QWKVDNALQS GNSQESVTEQ DSKDSTYSLS STLTLSKADY EKHKVYACEV THQGLSSPVT KSFNRGEC (Disulfide bridge: H22-H96, H132-L218, H145-H201, H224-H'224, H227-H'227, H259-H319, H365-H423, H'22-H'96, H'132-L'218, H'145-H'201, H'259-H'319, H'365-H'423, L23-L92, L138-L198, L'23-L'92, L'138-L'198)

Efficacy:
Antineoplastic, Anti-human semaphorin 4D antibody

Targets:
SEMA4 (CD100)

Pathways of the targets:
Axon guidance (hsa04360)

The drug described above: Pepinemab (USAN)
KEGG drug D11469

Classification:
Target-based classification of drugs > Cell surface molecules and ligands > Other cell surface molecules > CD molecules > SEMA4 (CD100)

Comment:
Treatment of solid tumors, multiple sclerosis and Huntington's disease

Cross-references:
CAS: 2097151-87-4
PubChem: 384585445
